MNXR185834: reaction in the MetaNetX namespace

Reaction: ent-cassa-12,15-diene + Reduced flavin + O2 = ent-cassa-12,15-dien-2beta-ol + Flavin + H2O
Not balanced or not checked.
Compounds:
- ent-cassa-12,15-diene (MNXM1107104; chebi:50060), C20H32, charge 0, SMILES C=CC1=CC[C@@H]2[C@H](CC[C@@H]3C(C)(C)CCC[C@@]23C)[C@@H]1C
- Reduced flavin (MNXM728242; seedM:cpd21035), C12H11N4O2*, charge 0, SMILES [*]N1C2=CC(C)=C(C)C=C2NC2C(=O)NC(=O)N=C21
- O2 (MNXM735438; chebi:15379), O2, charge 0, SMILES O=O
- ent-cassa-12,15-dien-2beta-ol (MNXM147757; chebi:138967), C20H32O, charge 0, SMILES C=CC1=CC[C@@H]2[C@H](CC[C@@H]3C(C)(C)C[C@H](O)C[C@@]23C)[C@@H]1C
- Flavin (MNXM729101; seedM:cpd11630), C12H9N4O2*, charge 0, SMILES [*]N1C2=CC(C)=C(C)C=C2N=C2C(=O)NC(=O)N=C21
- H2O (WATER; mnx:WATER), H2O, charge 0, SMILES [H]O[H]

The same reaction in each source database:
- ModelSEED rxn44622: O2 + ent-Cassa-12,15-diene + Reduced flavin = H2O + H+ + Flavin + ent-cassa-12,15-dien-2beta-ol
